EC 3.6.1.71: adenosine-5'-diphospho-5'-[DNA] diphosphatase (BRENDA) (part 1 of 2)
KEGG pathways: Purine metabolism

Protein:
- Saccharomyces cerevisiae, Homo sapiens [Daley 2010, Tumbale 2019]
- APTX (A0A2H1ZE58); Arabidopsis thaliana [Guranowski 2010]
- Aptx (G3I8V7); Cricetulus griseus [Marriott 2015]
- APTX (Q7Z2E3); Homo sapiens [Harris 2009, Sano 2004, Gueven 2004, Seidle 2005, Kijas 2006, Moreira 2001, Becherel 2010, Hanaoka 2015, Tumbale 2018, Garcia-Diaz 2015, Marriott 2015, Rass 2007, Rass 2008, Sykora 2011]
- hnt3 (O74859); Schizosaccharomyces pombe, Schizosaccharomyces pombe ATCC 24843, Schizosaccharomyces pombe 972 [Tumbale 2011, Chauleau 2015, Gong 2011]

Reaction and mechanism:
- adenosine-5'-diphospho-5'-(ribonucleotide)-[DNA] + H2O = AMP + 5'-phospho-(ribonucleotide)-[DNA] the catalytic reaction proceeds in three steps: substrate protonation, DNA deadenylation and histidine-AMP intermediate hydrolysis. The calculated activation energies for the second and third reactions are 19.0 and 10.5 kcal/mol, which can be attributed to a penta-coordinated AMP-phosphoryl formation and closing of a water molecule, respectively. A histidine-AMP intermediate is hydrolyzed easily in the third step when a water molecule closes within 3 A to the phosphorus nucleus; Homo sapiens [Hanaoka 2015]
- adenosine-5'-diphospho-5'-[DNA] + H2O = AMP + phospho-5'-[DNA] the catalytic reaction proceeds in three steps: substrate protonation, DNA deadenylation and histidine-AMP intermediate hydrolysis. The calculated activation energies for the second and third reactions are 19.0 and 10.5 kcal/mol, which can be attributed to a penta-coordinated AMP-phosphoryl formation and closing of a water molecule, respectively. A histidine-AMP intermediate is hydrolyzed easily in the third step when a water molecule closes within 3 A to the phosphorus nucleus; Homo sapiens [Hanaoka 2015]

Natural substrates and products:
- aprataxin acts preferentially on adenylated nicks and double-strand breaks rather than on single-stranded DNA; Homo sapiens [Rass 2007]
- additional information; comment, then products: aprataxin hydrolyses abnormal 5'-AMP DNA termini formed in abortive DNA ligations (not stated); Homo sapiens [Hanaoka 2015]
- adenosine-5'-diphospho-5'-(ribonucleotide)-[DNA] + H2O -> AMP + 5'-phospho-(ribonucleotide)-[DNA]; Homo sapiens [Rass 2007]
- adenosine-5'-diphospho-5'-[DNA] + H2O -> AMP + phospho-5'-[DNA]; Homo sapiens [Tumbale 2018, Rass 2007]

Substrates and products:
- aprataxin additionally is a DNA 3'-de-capping enzyme, converting DNAppG to DNA3'p and GMP, reaction of EC 3.1.12.2. Aprataxin hydrolyzes inosine and 6-O-methylguanosine caps, but not adeoxyguanosine cap; Schizosaccharomyces pombe, Schizosaccharomyces pombe ATCC 24843 [Chauleau 2015]
- aprataxin hydrolyzes with similar efficiency the model histidine triad nucleotide-binding protein substrate : adenosine-5'-monophosphoramidate, AMPNH2, and the Fragile histidine triad protein substrate, Ap4A. No substrate: dATP; Homo sapiens [Kijas 2006]
- aprataxin possesses an active-site-dependent AMP-lysine and GMP-lysine hydrolase activity that depends additionally on the zinc finger for protein stability and on the forkhead associated domain for enzymatic activity. Aprataxin also shows guanosine-5'-diphospho-5'-[DNA] diphosphatase activity, reaction of EC 3.1.11.8; Homo sapiens [Seidle 2005]
- mechanism involves nucleophilic attack of DNA 5'-adenylate by His147 to generate a covalent enzyme-AMP intermediate. His147 is stabilized by a close hydrogen bond with the Asn145 main chain carbonyl. The Aptx-specific His168-Ser168 pair appears positioned to activate solvent for hydrolysis of the enzyme-AMP intermediate. His168 may also act as a proton donor to the bridging oxygen in the first step; Schizosaccharomyces pombe, Schizosaccharomyces pombe ATCC 24843 [Tumbale 2011]
- substrate binding structure, overview; Homo sapiens [Tumbale 2018]
- the target of APTX ares 5'-adenylates at DNA nicks or breaks that result from abortive DNA ligation reactions; Homo sapiens [Rass 2008]
- adenosine 5'-phosphoramidate + H2O -> ? (13% of the activity with adenosine 5'-phosphosulfate); Arabidopsis thaliana [Guranowski 2010]
- adenosine 5'-phosphosulfate + H2O -> ?; Arabidopsis thaliana [Guranowski 2010]
- adenosine-5'-diphospho-5'-(ribonucleotide)-[DNA] + H2O -> AMP + 5'-phospho-(ribonucleotide)-[DNA]; Homo sapiens [Rass 2008]
- adenosine-5'-diphospho-5'-[5'-AGATTATCTTCGAGCTAC-3'] + H2O -> AMP + phospho-5'-[5'-AGATTATCTTCGAGCTAC-3']; Homo sapiens [Rass 2008]
- adenosine-5'-diphospho-5'-[5'-ATTCCGATAGTGACTACA-3'] + H2O -> AMP + phospho-5'-[5'-ATTCCGATAGTGACTACA-3']; Homo sapiens [Rass 2008]
- adenosine-5'-diphospho-5'-[5'-CATATCCGTGTCGCCCTCATTCCGATAGTGACTACA-3'] + H2O -> AMP + phospho-5'-[5'-CATATCCGTGTCGCCCTCATTCCGATAGTGACTACA-3']; Homo sapiens [Rass 2008]
- adenosine-5'-diphospho-5'-[5'-GTAGCTCGAAGATAATCTGAGGGCGACACGGATATG-3'] + H2O -> AMP + phospho-5'-[5'-GTAGCTCGAAGATAATCTGAGGGCGACACGGATATG-3']; Homo sapiens [Rass 2008]
- adenosine-5'-diphospho-5'-[5'-TGTAGTCACTATCGGAATGAGGGCGACACGGATATG-3'] + H2O -> AMP + phospho-5'-[5'-TGTAGTCACTATCGGAATGAGGGCGACACGGATATG-3']; Homo sapiens [Rass 2008]
- adenosine-5'-diphospho-5'-[DNA] + H2O -> AMP + phospho-5'-[DNA]; Schizosaccharomyces pombe, Schizosaccharomyces pombe ATCC 24843, Homo sapiens [Tumbale 2011, Rass 2008]
- adenosine-5'-diphospho-5'-[DNA] + H2O -> AMP + phospho-5'-[DNA] (the enzyme can use nicked and blunt substrates); Homo sapiens [Tumbale 2018]
- adenosine-5'-monophosphoramidate + H2O -> AMP + NH3; Homo sapiens [Kijas 2006]
- aprataxin hydrolyses abnormal 5'-AMP DNA termini formed in abortive DNA ligations; products: (not stated); Homo sapiens [Hanaoka 2015]
- ATP + H2O -> AMP + diphosphate; Homo sapiens [Kijas 2006]
- P1,P3-bis(5'-adenosyl)triphosphate + H2O -> AMP + ADP; Homo sapiens [Seidle 2005]
- P1,P4-bis(5'-adenosyl)tetraphosphate + H2O -> ?; Homo sapiens [Seidle 2005]
- P1,P4-bis(5'-adenosyl)tetraphosphate + H2O -> AMP + ATP; Homo sapiens [Kijas 2006]

Metals and ions:
- DNA deadenylation activity is metal-independent; Homo sapiens [Rass 2008]
- Zn2+ (binding of Aptx to duplex DNA is mediated by the C-terminal zinc finger domain, and efficient deadenylation requires the zinc finger); Homo sapiens [Rass 2007]
- Zn2+ (required); Homo sapiens [Tumbale 2018]

Inhibitors (-):
- Duplex DNA (significantly reduces catalytic catalytic activity on the model histidine triad nucleotide-binding protein substrate, AMPNH2, and the Fragile histidine triad protein substrate, Ap4A); Homo sapiens [Kijas 2006]
- single-strand DNA (reduces catalytic catalytic activity on the model histidine triad nucleotide-binding protein substrate, AMPNH2, and the Fragile histidine triad protein substrate, Ap4A); Homo sapiens [Kijas 2006]

KM:
- 0.0000171 mM for adenosine-5'-diphospho-5'-[DNA] (nicked DNA substrate, pH 7.5, 25-37°C, recombinant His-tagged wild-type enzyme); Homo sapiens [Tumbale 2018]
- 0.0000371 mM for adenosine-5'-diphospho-5'-[DNA] (blunt DNA substrate, pH 7.5, 25-37°C, recombinant His-tagged wild-type enzyme); Homo sapiens [Tumbale 2018]
- 0.018 mM for P1,P4-bis(5'-adenosyl)tetraphosphate (pH 7.0, 30°C); Homo sapiens [Kijas 2006]
- 0.021 mM for P1,P3-bis(5'-adenosyl)triphosphate (pH 7.2, 22°C); Homo sapiens [Seidle 2005]
- 0.028 mM for adenosine 5'-phosphoramidate (pH 6.8, 30°C); Arabidopsis thaliana [Guranowski 2010]
- 0.039 mM for P1,P4-bis(5'-adenosyl)tetraphosphate (pH 7.2, 22°C); Homo sapiens [Seidle 2005]
- 0.837 mM for adenosine-5'-monophosphoramidate (pH 7.0, 30°C); Homo sapiens [Kijas 2006]

kcat:
- 0.00008 s-1 for P1,P3-bis(5'-adenosyl)triphosphate (pH 7.2, 22°C); Homo sapiens [Seidle 2005]
- 0.0009 s-1 for P1,P4-bis(5'-adenosyl)tetraphosphate (pH 7.2, 22°C); Homo sapiens [Seidle 2005]
- 0.0115 s-1 for P1,P4-bis(5'-adenosyl)tetraphosphate (pH 7.0, 30°C); Homo sapiens [Kijas 2006]
- 0.0195 s-1 for adenosine-5'-monophosphoramidate (pH 7.0, 30°C); Homo sapiens [Kijas 2006]
- 0.38 s-1 for adenosine-5'-diphospho-5'-[DNA] (nicked DNA substrate, pH 7.5, 25-37°C, recombinant His-tagged wild-type enzyme); Homo sapiens [Tumbale 2018]
- 0.51 s-1 for adenosine-5'-diphospho-5'-[DNA] (blunt DNA substrate, pH 7.5, 25-37°C, recombinant His-tagged wild-type enzyme); Homo sapiens [Tumbale 2018]

kcat/KM:
- 0.0038 mM-1 s-1 for P1,P3-bis(5'-adenosyl)triphosphate (pH 7.2, 22°C); Homo sapiens [Seidle 2005]
- 0.023 mM-1 s-1 for P1,P4-bis(5'-adenosyl)tetraphosphate (pH 7.2, 22°C); Homo sapiens [Seidle 2005]
- 13747 mM-1 s-1 for adenosine-5'-diphospho-5'-[DNA] (blunt DNA substrate, pH 7.5, 25-37°C, recombinant His-tagged wild-type enzyme); Homo sapiens [Tumbale 2018]
- 22222 mM-1 s-1 for adenosine-5'-diphospho-5'-[DNA] (nicked DNA substrate, pH 7.5, 25-37°C, recombinant His-tagged wild-type enzyme); Homo sapiens [Tumbale 2018]

Function:
- active site structure of APTX, and molecular reaction mechanism, modeling, overview. General acid-base catalysis of APTX with and important role of His138 as a general acid. The second step, the histidine-AMP intermediate hydrolysis, can proceed with the aid of the product DNA phosphate without a general base residue; Homo sapiens [Hanaoka 2015]
- evolution aprataxin (APTX) belongs to a family of histidine triad (HIT) enzymes. Mutation of His138 to alanine does not completely abolish the catalytic activity; the residual activity is 25% of the wild-type enzyme activity. The DNA deadenylation reaction catalyzed by the H138A mutant can proceed by the protonated substrate; Homo sapiens [Hanaoka 2015]
- malfunction (APTX human mutations cause the neurodegenerative disorder ataxia with oculomotor ataxia 1 (AOA1). AOA1 mutagenic effects on APTX solubility, stability, and catalytic activity, and molecular basis for APTX inactivation in AOA1, APTX mutations variably impact protein folding and activity, overview); Homo sapiens [Tumbale 2018]
- malfunction (lack of aprataxin impairs mitochondrial functions, independent of its role in mitochondrial DNA repair, via downregulation of the APE1/NRF1/NRF2 pathway. Ataxia oculomotor apraxia type 1 (AOA1) is an autosomal recessive disease caused by mutations in APTX, which encodes the DNA strand-break repair protein aprataxin (APTX). CoQ10 deficiency is identified in fibroblasts and muscle of AOA1 patients carrying the common W279X mutation, and aprataxin has been localized to mitochondria in neuroblastoma cells, where it enhances preservation of mitochondrial function. The bioenergetics defect in AOA1-mutant fibroblasts and APTX-depleted Hela cells is caused by decreased expression of SDHA and genes encoding CoQ biosynthetic enzymes, in association with reductions of APE1, NRF1 and NRF2. APE1 depletion impairs NRF1 expression in Hela cells and resembles APTX knockdown clones, mitochondrial genes are downregulated in APE1-deficient cells owing to the regulatory role of APE1 on DNA-binding and transcriptional activity of NRF1); Homo sapiens [Garcia-Diaz 2015]
- malfunction mutations of the APTX gene cause neurological diseases such as ataxia oculomotor aparaxia type 1 (AOA1); Homo sapiens [Hanaoka 2015]
- physiological function (APTX acts as a nick sensor. When an adenylated nick is encountered by APTX, base pairing at the 5' terminus of the nick is disrupted as the adenylate is accepted into the active site of the enzyme. Adenylate removal occurs by a two-step process that proceeds through a transient AMP-APTX covalent intermediate); Homo sapiens [Rass 2008]
- physiological function (APTX suppresses DNA-ligase 11-catalyzed ligation of 8oxoG-containing DNA. In presence of APTX, the catalytic commitment of DNA ligase 1 to erroneous ligation is reduced by 70 and 90%, respectively, for the 8oxoG:A and 8oxoG:C substrates); Homo sapiens [Tumbale 2019]
- physiological function (FD105 cells, lacking aprataxin, show a 5.7-fold increase in diadenosine 5', 5'''-P(1),P(4)-tetraphosphate (Ap4A) level); Homo sapiens [Marriott 2015]
- physiological function (aprataxin has dual DNA binding and nucleotide hydrolase activities. The protein binds to double-stranded DNA with high affinity but is also capable of binding double-stranded RNA and single-strand DNA, with increased affinity for hairpin structures. The DNA binding is not dependent on zinc); Homo sapiens [Kijas 2006]
- physiological function (aprataxin localizes at sites of DNA damage induced by high low linear energy transfer radiation and binds to mediator of DNA-damage checkpoint protein MDC1/NFBD1 through a phosphorylation-dependent interaction. This interaction is mediated via the aprataxin forkhead-associated domain and multiple casein kinase 2 diphosphorylated S-D-T-D motifs in MDC1); Homo sapiens [Becherel 2010]
- physiological function (critical role of APTX in transcription regulation of mitochondrial function and the pathogenesis of AOA1 via a novel pathomechanistic pathway, which may be relevant to other neurodegenerative diseases); Homo sapiens [Garcia-Diaz 2015]
- physiological function (knockdown of aprataxin expression in EM-9 cells leads to an 8fold increase in Ap4A level to 31.4 pmol/106 cells. APTX knockdown greatly enhances the mitomycin C-induced Ap4A increase in AA-8 cells from 3.9 to 10.6 pmol/106 cells); Cricetulus griseus [Marriott 2015]
- physiological function (the APTX RNA-DNA deadenylase protects genome integrity and corrects abortive DNA ligation arising during ribonucleotide excision repair and base excision DNA repair, APTX nicked DNA sensing and pleiotropic inactivation in neurodegenerative disease, mechanism); Homo sapiens [Tumbale 2018]
- physiological function (the catalytic activity of Aptx resides within the HIT domain, the C-terminal zinc finger domain provides stabilizing contacts that lock the enzyme onto its high affinity AMP-DNA target site. Both domains are required for efficient AMP-DNA hydrolase activity. Aprataxin plays a role in base excision repair, specifically in the removal of adenylates that arise from abortive ligation reactions that take place at incised abasic sites in DNA); Homo sapiens [Rass 2007]
- physiological function (the long-form but not the short-form aprataxin interacts with x-ray repair cross-complementing group XRCC1. Aprataxin and XRCC1 may constitute a multiprotein complex and are involved in single-strand DNA break repair); Homo sapiens [Sano 2004]
- physiological function (the protein is composed of three domains that share distant homology with the amino-terminal domain of polynucleotide kinase 3'-phosphatase, with histidine-triad proteins and with DNA-binding C2H2 zinc-finger proteins, respectively); Homo sapiens [Moreira 2001]
- physiological function 5'-AMP DNA hydrolysis of aprataxin, energy profile of the APTX catalytic reaction and the protonate states, by quantum mechanical/molecular mechanical (QM/MM) calculations and modeling, overview. Aprataxin hydrolyses abnormal 5'-AMP DNA termini formed in abortive DNA ligations, it is an important DNA repair enzyme; Homo sapiens [Hanaoka 2015]
- physiological function aprataxin interacts with the repair proteins XRCC1, PARP-1 and p53 and colocalizes with XRCC1 along charged particle tracks on chromatin; Homo sapiens [Gueven 2004]
- physiological function deletion of the Saccharomyces cerevisiae Hnt3 gene, which encodes the aprataxin homolog, in combination with known DNA repair genes. While Hnt3 single mutants are not sensitive to DNA damaging agents, loss of Hnt3 causes synergistic sensitivity to H2O2 in backgrounds that accumulate strand breaks with blocked termini, including lack of Apn1, Apn2, Tpp1 and Ntg1, Ntg2, Ogg1. Loss of HNT3 in Rad27 mutant cells, which are deficient in long-patch base excision repair, results in synergistic sensitivity to H2O2 and methylmethane sulfonate. Loss of Hnt3 also increases the sister chromatid exchange frequency. Hnt3 deletion partially rescues H2O2 sensitivity in recombination-deficient mutant Rad51 and mutant Rad52 cells Saccharomyces cerevisiae; Saccharomyces cerevisiae [Daley 2010]
- physiological function depletion of aprataxin in human SHSY5Y neuroblastoma cells and primary skeletal muscle myoblasts results in mitochondrial dysfunction, revealed by reduced citrate synthase activity and mtDNA copy number. mtDNA, not nuclear DNA, has higher levels of background DNA damage on aprataxin knockdown; Homo sapiens [Sykora 2011]
- physiological function poly-ADP ribose polymerase PARP-1 is required in the recruitment of aprataxin to sites of DNA breaks. Inhibition of PARP activity does not affect aprataxin activity in vitro, it retards its recruitment to sites of DNA damage in vivo; Homo sapiens [Harris 2009]

Expression:
- of the two splicing variants of APTX mRNA, the short and the long forms, long-form APTX mRNA is the major isoform; Homo sapiens [Sano 2004]

Localisation:
- mitochondrion isoforms carrying a 42-nt N-terminal mitochondrial targeting sequence are localized to mitochondria; Homo sapiens [Sykora 2011]
- nucleolus; Homo sapiens [Gueven 2004]
- nucleolus (aprataxin localizes at sites of DNA damage induced by high low linear energy transfer radiation); Homo sapiens [Becherel 2010]
- nucleoplasm; Homo sapiens [Gueven 2004]
- nucleus; Homo sapiens [Moreira 2001]
- nucleus (the first nuclear localization signal located near the amino terminus of the long-form aprataxin is essential for its nuclear localization); Homo sapiens [Sano 2004]

Source tissue:
- aprataxin is ubiquitously expressed; Homo sapiens [Moreira 2001]
- brain; Homo sapiens [Sykora 2011]
- cerebellum; Homo sapiens [Sykora 2011]
- CHO-AA8 cell; Cricetulus griseus [Marriott 2015]
- CHO-EM9 cell; Cricetulus griseus [Marriott 2015]
- FD105 cell (FD105-M20 cell); Homo sapiens [Marriott 2015]
- FD105 cell (FD105-M21 cell); Homo sapiens [Marriott 2015]
- fibroblast; Homo sapiens [Becherel 2010, Garcia-Diaz 2015]
- HeLa cell; Homo sapiens [Becherel 2010, Garcia-Diaz 2015, Marriott 2015]
- lymphoblastoid cell; Homo sapiens [Gueven 2004]
- muscle; Homo sapiens [Garcia-Diaz 2015]
- myoblast primary skeletal muscle myoblast; Homo sapiens [Sykora 2011]
- neuroblastoma cell; Homo sapiens [Garcia-Diaz 2015]
- SH-SY5Y cell; Homo sapiens [Sykora 2011]

Variants:
- removal of the N-terminal forkhead associated domain does not alter activity with substrates AMPNH2 and Ap4A; Homo sapiens [Kijas 2006]
- the biochemical and molecular abnormalities in APTX-depleted cells are recapitulated by knockdown of APE1 in Hela cells and are rescued by overexpression of NRF1/2. Importantly, pharmacological upregulation of NRF1 alone by 5-aminoimidazone-4-carboxamide ribonucleotide does not rescue the phenotype, which, in contrast, is reversed by the upregulation of NRF2 by rosiglitazone. The lack of aprataxin causes reduction of the pathway APE1/NRF1/NRF2 and their target genes. APTX-mutant fibroblasts show reduced succinate dehydrogenase. APTX-mutant fibroblasts show reduced levels and biosynthesis of CoQ10. Levels of APE1 are reduced in APTX-mutant and APTX-depleted cells. Phenotype, overview; Homo sapiens [Garcia-Diaz 2015]
- 689insT (recessive mutation associated with ataxia and oculomotor apraxia, huge loss in protein stability); Homo sapiens [Seidle 2005]
- 840delT (recessive mutation associated with ataxia and oculomotor apraxia, huge loss in protein stability); Homo sapiens [Seidle 2005]
- A198V (recessive mutation associated with ataxia and oculomotor apraxia, huge loss in protein stability); Homo sapiens [Seidle 2005]
- A198V (site-directed mutagenesis, a mutation causing the neurodegenerative disorder ataxia with oculomotor ataxia 1 (AOA1)); Homo sapiens [Tumbale 2018]
- A198V/P206L (site-directed mutagenesis, a mutation causing the neurodegenerative disorder ataxia with oculomotor ataxia 1 (AOA1)); Homo sapiens [Tumbale 2018]
- D185E (site-directed mutagenesis, a mutation causing the neurodegenerative disorder ataxia with oculomotor ataxia 1 (AOA1)); Homo sapiens [Tumbale 2018]
- D267G (recessive mutation associated with ataxia and oculomotor apraxia, huge loss in protein stability); Homo sapiens [Seidle 2005]
- D267G (site-directed mutagenesis, a mutation causing the neurodegenerative disorder ataxia with oculomotor ataxia 1 (AOA1)); Homo sapiens [Tumbale 2018]
- D267G/W279X (site-directed mutagenesis, a mutation causing the neurodegenerative disorder ataxia with oculomotor ataxia 1 (AOA1)); Homo sapiens [Tumbale 2018]
- G231E (site-directed mutagenesis, a mutation causing the neurodegenerative disorder ataxia with oculomotor ataxia 1 (AOA1)); Homo sapiens [Tumbale 2018]
- G231E/689insT (site-directed mutagenesis, a mutation causing the neurodegenerative disorder ataxia with oculomotor ataxia 1 (AOA1)); Homo sapiens [Tumbale 2018]
- H138A (mutation significantly impairs deadenylation activity); Schizosaccharomyces pombe [Tumbale 2011]
- H138A site-directed mutagenesis, mutation of His138 to alanine does not completely abolish the catalytic activity, the residual activity is 25% of the wild-type enzyme activity. The DNA deadenylation reaction catalyzed by the H138A mutant can proceed by the protonated substrate; Homo sapiens [Hanaoka 2015]
- H147N (complete loss of activity); Schizosaccharomyces pombe [Tumbale 2011]
- H201A (mutant displays weak activity); Homo sapiens [Rass 2008]
- H201Q (site-directed mutagenesis, a mutation causing the neurodegenerative disorder ataxia with oculomotor ataxia 1 (AOA1)); Homo sapiens [Tumbale 2018]
- H201R (site-directed mutagenesis, a mutation causing the neurodegenerative disorder ataxia with oculomotor ataxia 1 (AOA1)); Homo sapiens [Tumbale 2018]
- H258A (mutant displays substantial residual activity); Homo sapiens [Rass 2008]
- H260A (no detectable activity); Homo sapiens [Rass 2008]
- H260A (recessive mutation associated with ataxia and oculomotor apraxia, huge loss in protein stability); Homo sapiens [Seidle 2005]
- H260N (catalytically inactive); Homo sapiens [Tumbale 2019]
- H262A (mutant displays weak activity); Homo sapiens [Rass 2008]
- K197Q (recessive mutation associated with ataxia but not oculomotor apraxia, mild presentation allele); Homo sapiens [Seidle 2005]
- K197Q (site-directed mutagenesis, a mutation causing the neurodegenerative disorder ataxia with oculomotor ataxia 1 (AOA1)); Homo sapiens [Tumbale 2018]
- K197Q/W279X (site-directed mutagenesis, a mutation causing the neurodegenerative disorder ataxia with oculomotor ataxia 1 (AOA1)); Homo sapiens [Tumbale 2018]
- L223P (site-directed mutagenesis, a mutation causing the neurodegenerative disorder ataxia with oculomotor ataxia 1 (AOA1)); Homo sapiens [Tumbale 2018]
- L248M (site-directed mutagenesis, a mutation causing the neurodegenerative disorder ataxia with oculomotor ataxia 1 (AOA1)); Homo sapiens [Tumbale 2018]
- P206L (recessive mutation associated with ataxia and oculomotor apraxia, huge loss in protein stability); Homo sapiens [Seidle 2005]
- R199H (recessive mutation associated with ataxia and oculomotor apraxia, protein retains substantial function, consistent with altered activity); Homo sapiens [Seidle 2005]
- R199H (site-directed mutagenesis, a mutation causing the neurodegenerative disorder ataxia with oculomotor ataxia 1 (AOA1)); Homo sapiens [Tumbale 2018]
- R247X (site-directed mutagenesis, not involved in AOA1 disease); Homo sapiens [Tumbale 2018]
- R29A (mutation of forkhead-associated domain residue, prevents its interaction with mediator of DNA-damage checkpoint protein MDC1 and recruitment to sites of DNA damage); Homo sapiens [Becherel 2010]
- R306X (site-directed mutagenesis, a mutation causing the neurodegenerative disorder ataxia with oculomotor ataxia 1 (AOA1)); Homo sapiens [Tumbale 2018]
- R306X/W279X (site-directed mutagenesis, a mutation causing the neurodegenerative disorder ataxia with oculomotor ataxia 1 (AOA1)); Homo sapiens [Tumbale 2018]
- S168A (mutation significantly impairs deadenylation activity); Schizosaccharomyces pombe [Tumbale 2011]
- S242N (site-directed mutagenesis, a mutation causing the neurodegenerative disorder ataxia with oculomotor ataxia 1 (AOA1)); Homo sapiens [Tumbale 2018]
- V263G (mutation identified in a AOA1 patient, mutant protein is unable to bind DNA); Homo sapiens [Kijas 2006]
- V263G (recessive mutation associated with ataxia and oculomotor apraxia, huge loss in protein stability); Homo sapiens [Seidle 2005]
- V263G (site-directed mutagenesis, a mutation causing the neurodegenerative disorder ataxia with oculomotor ataxia 1 (AOA1)); Homo sapiens [Tumbale 2018]
- V263G/P206L (site-directed mutagenesis, a mutation causing the neurodegenerative disorder ataxia with oculomotor ataxia 1 (AOA1)); Homo sapiens [Tumbale 2018]
- W279R (recessive mutation associated with ataxia and oculomotor apraxia, huge loss in protein stability); Homo sapiens [Seidle 2005]
- W279R (site-directed mutagenesis, a mutation causing the neurodegenerative disorder ataxia with oculomotor ataxia 1 (AOA1)); Homo sapiens [Tumbale 2018]
- W279R/IVS5 (site-directed mutagenesis, a mutation causing the neurodegenerative disorder ataxia with oculomotor ataxia 1 (AOA1)); Homo sapiens [Tumbale 2018]
- W279X (naturally occuring mutation causing Ataxia oculomotor apraxia type 1 (AOA1) autosomal recessive disease); Homo sapiens [Garcia-Diaz 2015]
- W279X (recessive mutation associated with ataxia and oculomotor apraxia, huge loss in protein stability); Homo sapiens [Seidle 2005]
- W279X (site-directed mutagenesis, a mutation causing the neurodegenerative disorder ataxia with oculomotor ataxia 1 (AOA1)); Homo sapiens [Tumbale 2018]
- W279X/I159fs (site-directed mutagenesis, a mutation causing the neurodegenerative disorder ataxia with oculomotor ataxia 1 (AOA1)); Homo sapiens [Tumbale 2018]
- W279X/Q181X (site-directed mutagenesis, a mutation causing the neurodegenerative disorder ataxia with oculomotor ataxia 1 (AOA1)); Homo sapiens [Tumbale 2018]
- W279X/R306X (site-directed mutagenesis, a mutation causing the neurodegenerative disorder ataxia with oculomotor ataxia 1 (AOA1)); Homo sapiens [Tumbale 2018]

Subunits:
- x * 40000, SDS-PAGE; Homo sapiens [Sykora 2011]

pH optimum:
- 7.5 (assay at); Homo sapiens [Tumbale 2018]

Temperature optimum:
- 25-37 °C (assay at); Homo sapiens [Tumbale 2018]

References:
[Harris 2009] Harris, J.L.; Jakob, B.; Taucher-Scholz, G.; Dianov, G.L.; Becherel, O.J.; Lavin, M.F. Aprataxin, poly-ADP ribose polymerase 1 (PARP-1) and apurinic endonuclease 1 (APE1) function together to protect the genome against oxidative damage (2009), Hum. Mol. Genet., 18, 4102-4117.
[Sano 2004] Sano, Y.; Date, H.; Igarashi, S.; Onodera, O.; Oyake, M.; Takahashi, T.; Hayashi, S.; Morimatsu, M.; Takahashi, H.; Makifuchi, T.; Fukuhara, N.; Tsuji, S. Aprataxin, the causative protein for EAOH is a nuclear protein with a potential role as a DNA repair protein (2004), Ann. Neurol., 55, 241-249.
[Daley 2010] Daley, J.M.; Wilson, T.E.; Ramotar, D. Genetic interactions between HNT3/aprataxin and RAD27/FEN1 suggest parallel pathways for 5' end processing during base excision repair (2010), DNA Repair, 9, 690-699.
[Gueven 2004] Gueven, N.; Becherel, O.J.; Kijas, A.W.; Chen, P.; Howe, O.; Rudolph, J.H.; Gatti, R.; Date, H.; Onodera, O.; Taucher-Scholz, G.; Lavin, M.F. Aprataxin, a novel protein that protects against genotoxic stress (2004), Hum. Mol. Genet., 13, 1081-1093.
[Seidle 2005] Seidle, H.F.; Bieganowski, P.; Brenner, C. Disease-associated mutations inactivate AMP-lysine hydrolase activity of aprataxin (2005), J. Biol. Chem., 280, 20927-20931.
[Kijas 2006] Kijas, A.W.; Harris, J.L.; Harris, J.M.; Lavin, M.F. Aprataxin forms a discrete branch in the HIT (histidine triad) superfamily of proteins with both DNA/RNA binding and nucleotide hydrolase activities (2006), J. Biol. Chem., 281, 13939-13948.
[Moreira 2001] Moreira, M.C.; Barbot, C.; Tachi, N.; Kozuka, N.; Uchida, E.; Gibson, T.; Mendonca, P.; Costa, M.; Barros, J.; Yanagisawa, T.; Watanabe, M.; Ikeda, Y.; Aoki, M.; Nagata, T.; Coutinho, P.; Sequeiros, J.; Koenig, M. The gene mutated in ataxia-ocular apraxia 1 encodes the new HIT/Zn-finger protein aprataxin (2001), Nat. Genet., 29, 189-193.
[Tumbale 2011] Tumbale, P.; Appel, C.D.; Kraehenbuehl, R.; Robertson, P.D.; Williams, J.S.; Krahn, J.; Ahel, I.; Williams, R.S. Structure of an aprataxin-DNA complex with insights into AOA1 neurodegenerative disease (2011), Nat. Struct. Mol. Biol., 18, 1189-1195.
[Becherel 2010] Becherel, O.J.; Jakob, B.; Cherry, A.L.; Gueven, N.; Fusser, M.; Kijas, A.W.; Peng, C.; Katyal, S.; McKinnon, P.J.; Chen, J.; Epe, B.; Smerdon, S.J.; Taucher-Scholz, G.; Lavin, M.F. CK2 phosphorylation-dependent interaction between aprataxin and MDC1 in the DNA damage response (2010), Nucleic Acids Res., 38, 1489-1503.
[Chauleau 2015] Chauleau, M.; Jacewicz, A.; Shuman, S. DNA3pp5G de-capping activity of aprataxin: effect of cap nucleoside analogs and structural basis for guanosine recognition (2015), Nucleic Acids Res., 43, 6075-6083.
[Hanaoka 2015] Hanaoka, K.; Tanaka, W.; Kayanuma, M.; Shoji, M. A QM/MM study of the 5'-AMP DNA hydrolysis of aprataxin (2015), Chem. Phys. Lett., 631-632, 16-20 .
[Tumbale 2018] Tumbale, P.; Schellenberg, M.; Mueller, G.; Fairweather, E.; Watson, M.; Little, J.; Krahn, J.; Waddell, I.; London, R.; Williams, R. Mechanism of APTX nicked DNA sensing and pleiotropic inactivation in neurodegenerative disease (2018), EMBO J., 37, e98875 .
[Garcia-Diaz 2015] Garcia-Diaz, B.; Barca, E.; Balreira, A.; Lopez, L.C.; Tadesse, S.; Krishna, S.; Naini, A.; Mariotti, C.; Castellotti, B.; Quinzii, C.M. Lack of aprataxin impairs mitochondrial functions via downregulation of the APE1/NRF1/NRF2 pathway (2015), Hum. Mol. Genet., 24, 4516-4529 .
[Marriott 2015] Marriott, A.S.; Copeland, N.A.; Cunningham, R.; Wilkinson, M.C.; McLennan, A.G.; Jones, N.J. Diadenosine 5', 5'''-P(1),P(4)-tetraphosphate (Ap4A) is synthesized in response to DNA damage and inhibits the initiation of DNA replication (2015), DNA Repair, 33, 90-100 .
[Rass 2007] Rass, U.; Ahel, I.; West, S.C. Actions of aprataxin in multiple DNA repair pathways (2007), J. Biol. Chem., 282, 9469-9474 .
[Rass 2008] Rass, U.; Ahel, I.; West, S.C. Molecular mechanism of DNA deadenylation by the neurological disease protein aprataxin (2008), J. Biol. Chem., 283, 33994-34001 .
[Tumbale 2019] Tumbale, P.; Jurkiw, T.; Schellenberg, M.; Riccio, A.; O'Brien, P.; Williams, R. Two-tiered enforcement of high-fidelity DNA ligation (2019), Nat. Commun., 10, 5431 .
[Gong 2011] Gong, Y.; Zhu, D.; Ding, J.; Dou, C.N.; Ren, X.; Gu, L.; Jiang, T.; Wang, D.C. Crystal structures of aprataxin ortholog Hnt3 reveal the mechanism for reversal of 5-adenylated DNA (2011), Nat. Struct. Mol. Biol., 18, 1297-1299 .
[Guranowski 2010] Guranowski, A.; Wojdyla, A.; Zimny, J.; Wypijewska, A.; Kowalska, J.; Lukaszewicz, M.; Jemielity, J.; Darzynkiewicz, E.; Jagiello, A.; Bieganowski, P. Recognition of different nucleotidyl-derivatives as substrates of reactions catalyzed by various HIT-proteins (2010), New J. Chem., 34, 888-893 .
[Sykora 2011] Sykora, P.; Croteau, D.L.; Bohr, V.A.; Wilson, D.M. Aprataxin localizes to mitochondria and preserves mitochondrial function (2011), Proc. Natl. Acad. Sci. USA, 108, 7437-7442 .